Organism: Dichelobacter nodosus (Bacteroides nodosus)

Sub-pathway: CoA from (R)-pantothenate
Step 5 of 5: Dephospho-CoA kinase, gene coaE, UniProt Q46526, EC 2.7.1.24
  3'-dephospho-CoA + ATP = ADP + CoA + H(+) [RHEA:18245]
  Location: Cytoplasm
  Evidence for the pathway: by sequence model

Pathway: coenzyme A biosynthesis (cofactor biosynthesis) in Dichelobacter nodosus (Bacteroides nodosus).
